Gtf2f2 (MGI:MGI:1915955)
Organism: Mus musculus
Type: Gene Ontology causal activity model

Annotated activities:
- Gtf2f2 has protein binding [physical interaction: PMID 14612417]